Automatic matches of the figure's words to Homo sapiens gene names (unchecked): TGFBR2, SMAD5, SMAD1, SMAD2, SMAD3, MMP13, SOX9

Caption: Role of TGF-beta in healthy and OA cartilage. TGFβ signals through TβRII and ALK5 in young and healthy cartilage eliciting chondrogenic factors. In aged or AO cartilage, TβRII and ALK5 breakdown occurs while ALK1 expression is enhanced. Therefore, TGFβ signalling shifts from Smad2/3 to Smad 1/5/8 leading to COL10 and MMP13 expression.
Paper: Regulation and Role of TGFβ Signaling Pathway in Aging and Osteoarthritis Joints. Catherine Baugé, et al. Aging Dis. 2014 Dec;5(6):394-405. PMC4249809, F1
Pathway figure: Role of TGF-beta in healthy and OA cartilage
